Organism: Homo sapiens

Steps in order:

Step 1. IP3 binds to the IP3 receptor, opening the endoplasmic reticulum Ca2+ channel
Reaction: 4 IP3 [cytosol] + ITPR tetramers [endoplasmic reticulum membrane] → ITPR:I(1,4,5)P3 tetramer [endoplasmic reticulum membrane]
Catalysed by: ITPR tetramers [endoplasmic reticulum membrane], ligand-gated calcium channel activity
The IP3 receptor (IP3R) is an IP3-gated calcium channel. It is a large, homotetrameric protein, similar to other calcium channel proteins such as ryanodine. The four subunits form a 'four-leafed clover' structure arranged around the central calcium channel. Binding of ligands such as IP3 results in conformational changes in the receptor's structure that leads to channel opening.
Where:
  IP3 = 1D-myo-inositol 1,4,5-trisphosphate(6-)
  ITPR tetramers = any of ITPR1 tetramer, ITPR2 tetramer, ITPR3 tetramer
  ITPR1 tetramer = complex of 4 ITPR1
  ITPR2 tetramer = complex of 4 ITPR2
  ITPR3 tetramer = complex of 4 ITPR3
  ITPR:I(1,4,5)P3 tetramer = complex of 4 IP3, ITPR tetramers
Follows, from another pathway: PLC gamma 2-mediated PIP2 hydrolysis; PLC-gamma1 hydrolyses PIP2; BLNK (SLP-65) Signalosome hydrolyzes phosphatidyinositol bisphosphate forming diacylglycerol and inositol-1,4,5-trisphosphate; Active PLCG1 hydrolyses PIP2; PI(4,5)P2 is hydrolysed to I(1,4,5)P3 and DAG by cytosolic PLC[2] at the plasma membrane; PI(4,5)P2 is hydrolysed to I(1,4,5)P3 and DAG by tethered PLC[1] at the plasma membrane; PL(C)D4:3xCa2+ hydrolse PI(4,5)P2 to I(1,4,5)P3 and DAG at the ER membrane; I(1,3,4,5)P4 is dephosphorylated to I(1,4,5)P3 by PTEN in the cytosol; I(1,4,5)P3 transports from the ER lumen to the cytosol; Activated Phospholipase C beta-1 hydrolyzes 1-Phosphatidyl-D-myo-inositol 4,5-bisphosphate; PIP2 hydrolysis; PLC beta-mediated PIP2 hydrolysis
Leads to: step 2
Leads on, in another pathway, to: Decreasing cGMP concentration promotes intracellular Ca2+ release in response to WNT

Step 2. IP3R:I(1,4,5)P3 tetramer transports Ca2+ from ER lumen to cytosol
Reaction: Ca2+ [endoplasmic reticulum lumen] → Ca2+ [cytosol]
Catalysed by: ITPR:I(1,4,5)P3 tetramer [endoplasmic reticulum membrane], ligand-gated calcium channel activity (active unit: ITPR tetramers)
Positive regulators: IP3 [cytosol]
Inhibited by: AHCYL1:NAD+:ITPR1:I(1,4,5)P3 tetramer [endoplasmic reticulum membrane] (active unit: AHCYL1:NAD+)
IP3 promotes the release of intracellular calcium.
Where:
  AHCYL1:NAD+:ITPR1:I(1,4,5)P3 tetramer = complex of ITPR:I(1,4,5)P3 tetramer, AHCYL1:NAD+
  AHCYL1:NAD+ = complex of AHCYL1, NAD
Follows, from another pathway: Active PLCG1 hydrolyses PIP2
Leads to: step 3
Leads on, in another pathway, to: Exocytosis of Insulin; Protein Kinase C beta (PKC-beta, PRKCB) is activated; DAG and Ca+2 bind to PKC and tether it to membrane; STIM1 oligomerizes; Ca-dependent events

Step 3. Calcium binds calmodulin
Reaction: 4 Ca2+ + CALM1 → CALM1:4xCa2+
Location: cytosol
Upon increase in calcium concentration, calmodulin (CaM) is activated by binding to four calcium ions (Crouch and Klee 1980).
Where:
  CALM1:4xCa2+ = complex of 4 Ca2+, CALM1
Evidence (PubMed): 7407067
Follows, from another pathway: Transport of Ca++ from platelet dense tubular system to cytoplasm; Calcium influx via CRAC; Calcium Influx via TRPC1; PIEZO1 trimer passively transports cations across the plasma membrane according to their electrochemical gradients; TRPV4 tetramer:CALM1:Ca2+ transports calcium ions (Ca2+) from the extracellular region to the cytosol
Leads to: step 4
Leads on, in another pathway, to: Calmodulin binds CAMK4; TRPV4 tetramer binds CALM1:Ca2+ (calmodulin:Ca2+); Calcineurin binds NFATC1,2,3; Activated calmodulin binds ADCY1,ADCY8; MYLK (MLCK) Active Calmodulin Binding; eNOS:Caveolin-1 complex binds to CaM; Calmodulin activates Cam-PDE 1; CaMKII binds activated calmodulin; GRK2 binds CALM1:4Ca2+; Activation of RasGRF; Inactive catalytic PP2B is activated by the binding of calmodulin

Step 4. Activation of Calcineurin
Reaction: 4 Ca2+ + PPP3R1:PPP3CA,B + CALM1:4xCa2+ → PPP3R1:PPP3CA,B:Calmodulin:Ca2+
Location: cytosol
Calcineurin (CaN), also called protein phosphatase 2B (PP2B), is a calcium/Calmodulin (CaM)-dependent serine/threonine protein phosphatase. It exists as a heterodimer consisting of CaM-binding catalytic subunit CaN A chain and a Ca+2 binding regulatory CaN B chain. At low calcium concentrations, CaN exists in an inactive state, where the autoinhibitory domain (AID) binds to the active-site cleft. Upon an increase in calcium concentration CaM binds to Ca+2 ions and gets activated. Active CaM binds to CaN regulatory domain (RD) and this causes release of the AID and activation of the phosphatase (Rumi-Masante et al. 2012). Binding of calcium to CaN B regulatory chain also causes a conformational change of the RD of CaN A chain (Yang & Klee 2000).
Where:
  PPP3R1:PPP3CA,B = complex of PPP3CA,B:Fe3+:Zn2+, PPP3R1
  PPP3CA,B:Fe3+:Zn2+ = complex of PPP3CA,B, Fe3+, Zn2+
  PPP3CA,B = any of PPP3CB, PPP3CA
  PPP3R1:PPP3CA,B:Calmodulin:Ca2+ = complex of PPP3R1:Ca2+, PPP3CA,B:Calmodulin
  PPP3R1:Ca2+ = complex of 4 Ca2+, PPP3R1
  PPP3CA,B:Calmodulin = complex of CALM1:4xCa2+, PPP3CA,B:Fe3+:Zn2+
Evidence (PubMed): 22100452, 11015619, 11123943, 18296442
Follows, from another pathway: Translocation and activation of PKC alpha in response to WNT signaling; Decreasing cGMP concentration promotes intracellular Ca2+ release in response to WNT
Leads to: step 5
Leads on, in another pathway, to: Calcineurin binds and dephosphorylates NFAT1 in response to WNT/Ca2+ signaling

Step 5. Calcineurin binds and dephosphorylates NFAT
Reaction: p-NFATC1,2,3 + H2O + PPP3R1:PPP3CA,B:Calmodulin:Ca2+ → NFAT:CaN:CaM + 13 Pi
Location: cytosol
Catalysed by: PPP3R1:PPP3CA,B:Calmodulin:Ca2+, calmodulin-dependent protein phosphatase activity (EC 3.1.3.16)
Nuclear factor of activated T-cells (NFAT) is a transcription factor which induces genes responsible for cytokine production, for cell-cell interactions etc. NFAT transcription activity is modulated by calcium and Calcineurin concentration. In resting cells NFAT is phosphorylated and resides in the cytoplasm. Phosphorylation sites are located in NFAT's regulatory domain in three different serine rich motifs, termed SRR1, SP2 and SP. Upon stimulation, these serine residues are dephosphorylated by calcineurin, that thought to cause exposure of nuclear localization signal sequences triggering translocation of the dephosphorylated NFAT-CaN complex to the nucleus. Among all the phosphorylation sites one of the site in SRR-2 motif is not susceptable to dephosphorylation by CaN (Takeuchi et al. 2007, Hogan et al. 2003).
Where:
  p-NFATC1,2,3 = any of p-12S-NFATC1, p-13S-NFATC3, p-14S-NFATC2
  p-12S-NFATC1: with O-phospho-L-serine at 175, O-phospho-L-serine at 176, O-phospho-L-serine at 178, O-phospho-L-serine at 179, O-phospho-L-serine at 181, O-phospho-L-serine at 233, O-phospho-L-serine at 237, O-phospho-L-serine at 241, O-phospho-L-serine at 278, O-phospho-L-serine at 286, O-phospho-L-serine at 290, O-phospho-L-serine at 257
  p-13S-NFATC3: with O-phospho-L-serine at 168, O-phospho-L-serine at 169, O-phospho-L-serine at 171, O-phospho-L-serine at 172, O-phospho-L-serine at 174, O-phospho-L-serine at 236, O-phospho-L-serine at 240, O-phospho-L-serine at 244, O-phospho-L-serine at 288, O-phospho-L-serine at 296, O-phospho-L-serine at 300, O-phospho-L-serine at 344, O-phospho-L-serine at 265
  p-14S-NFATC2: with O-phospho-L-serine at 171, O-phospho-L-serine at 172, O-phospho-L-serine at 174, O-phospho-L-serine at 175, O-phospho-L-serine at 177, O-phospho-L-serine at 213, O-phospho-L-serine at 217, O-phospho-L-serine at 221, O-phospho-L-serine at 268, O-phospho-L-serine at 274, O-phospho-L-serine at 276, O-phospho-L-serine at 280, O-phospho-L-serine at 326, O-phospho-L-serine at 243
  NFAT:CaN:CaM = complex of PPP3R1:PPP3CA,B:Calmodulin:Ca2+, Dephosphorylated NFAT
  Dephosphorylated NFAT = any of p-S243-NFATC2, p-S257-NFATC1, p-S265-NFATC3
  p-S243-NFATC2: with O-phospho-L-serine at 243
  p-S257-NFATC1: with O-phospho-L-serine at 257
  p-S265-NFATC3: with O-phospho-L-serine at 265
Evidence (PubMed): 17502104, 12975316, 10860980, 8799126, 8631904, 11030334
Leads to: step 6

Step 6. Translocation of CaN:CaM:NFAT to nucleus
Reaction: NFAT:CaN:CaM [cytosol] → NFAT:CaN:CaM [nucleoplasm]
Dephosphorylated NFAT-calcineurin (CaN) complex translocates to nucleus, where it activates transcription of several cytokine genes (e.g. IL2).
Evidence (PubMed): 11030334
Leads on, in another pathway, to: p-STAT1 and NFATC1 bind the TBX21 gene

Genes (11): AHCYL1, CALM1, ITPR1, ITPR2, ITPR3, NFATC1, NFATC2, NFATC3, PPP3CA, PPP3CB, PPP3R1

Pathway: CLEC7A (Dectin-1) induces NFAT activation
Reactome R-HSA-5607763

Part of: CLEC7A (Dectin-1) signaling

CLEC7A (Dectin-1) signals through the classic calcineurin/NFAT pathway through Syk activation phospholipase C-gamma 2 (PLCG2) leading to increased soluble IP3 (inositol trisphosphate). IP3 is able to bind endoplasmic Ca2+ channels, resulting in an influx of Ca2+ into the cytoplasm. This increase in calcium concentration induces calcineurin activation and consequently, dephosphorylation of NFAT and its translocation into the nucleus, triggering gene transcription and extracellular release of Interleukin-2 (Plato et al. 2013, Goodridge et al. 2007, Mourao-Sa et al. 2011).
Evidence (PubMed): 17312158, 21728173, 23570314, 22611159